Compound: 1-Octadecanoyl-2-(5Z,8Z,11Z,14Z-eicosatetraenoyl)-sn-glycero-3-phosphoethanolamine
KEGG compound C21480

Properties
* Formula: C43H78NO8P
* Exact mass: 767.5465
* Mol weight: 768.05

Pathways
* Ferroptosis (map04216)

Classification
* Lipids > GP  Glycerophospholipids > GP02 Glycerophosphoethanolamines > GP0201 Diacylglycerophosphoethanolamines

Cross-references
* PubChem: 329970432
* LIPIDMAPS: LMGP02010118
* PDB-CCD: PEK[PDBj]
